A KEGG ortholog group

## Reactions catalysed
* Cobalt-dihydro-precorrin 6 + 2 S-Adenosyl-L-methionine <=> Cobalt-precorrin 8 + 2 S-Adenosyl-L-homocysteine + CO2 (R05813)
* Cobalt-precorrin 7 + S-Adenosyl-L-methionine <=> Cobalt-precorrin 8 + S-Adenosyl-L-homocysteine (R07775)

## Pathways
* Porphyrin metabolism (map00860)
* Metabolic pathways (map01100)
* Biosynthesis of cofactors (map01240)

## Modules
* Cobalamin biosynthesis, anaerobic, uroporphyrinogen III => sirohydrochlorin => cobyrinate a,c-diamide (M00924)

## Functional classification
* Enzymes > 2. Transferases > 2.1  Transferring one-carbon groups > 2.1.1  Methyltransferases > 2.1.1.289  this ortholog

This ortholog is cobalt-precorrin-7 (C5)-methyltransferase.
KEGG ortholog K03399
Symbol: cbiE
EC: 2.1.1.289

## Cross-references
* COG: COG2241
* GO: 0043777

## References
* Roth JR et al. Characterization of the cobalamin (vitamin B12) biosynthetic genes of Salmonella typhimurium. J Bacteriol 175:3303-16 (1993) PMID:8501034
* Roessner CA and Scott AI. Fine-tuning our knowledge of the anaerobic route to cobalamin (vitamin B12). J Bacteriol 188:7331-4 (2006) doi:10.1128/JB.00918-06
